Creatine metabolism
Signed pathway graph from Reactome. Organism: Homo sapiens.

ATP activates or gives rise to (+) Phosphocreatine; ADP
Acylcarnitine activates or gives rise to (+) S-Adenosylhomocysteine; Creatine
Gly activates or gives rise to (+) L-Ornithine; Glycocyamine
H2O activates or gives rise to (+) Creatinine; phosphate
L-arginine activates or gives rise to (+) L-Ornithine; Glycocyamine
GAMT activates or gives rise to (+) Creatine
glycine amidinotransferase homodimer activates or gives rise to (+) Glycocyamine
Glycocyamine activates or gives rise to (+) S-Adenosylhomocysteine; Creatine
Creatine activates or gives rise to (+) Phosphocreatine; ADP
Phosphocreatine activates or gives rise to (+) Creatinine; phosphate

Genes (1): GAMT